Relations between molecules in a Homo sapiens pathway from INOH.
These relations were computed from reaction records, so a cited paper may support only one of the underlying steps. Where INOH names a whole class, such as kinases, every member is listed, tested or not.

- Each of 2-Oxo-glutaric acid, L-glutamic acid, 3-mercaptopyruvic acid is consumed under control of GOT1, GOT2.
- L-cysteine is consumed under control of GOT1 [PMID 7113743, 15189131]; GOT2 [PMID 754189, 15189131].
- Each of 2-Oxo-glutaric acid, L-cysteine is used to produce 3-mercaptopyruvic acid, L-glutamic acid.
- Each of L-glutamic acid, 3-mercaptopyruvic acid is used to produce 2-Oxo-glutaric acid, L-cysteine.
- GOT1 controls production of 2-Oxo-glutaric acid, 3-mercaptopyruvic acid, L-glutamic acid; L-cysteine [PMID 7113743, 15189131].
- GOT2 controls production of 2-Oxo-glutaric acid, L-glutamic acid; 3-mercaptopyruvic acid [PMID 754189, 9537447, 20191298, 21527544]; L-cysteine [PMID 754189, 15189131].
- 2-Oxo-glutaric acid reacts with L-cysteine.
- L-glutamic acid reacts with 3-mercaptopyruvic acid.

Genes (2): GOT1, GOT2
Small molecules (4): 2-Oxo-glutaric acid; 3-mercaptopyruvic acid; L-cysteine; L-glutamic acid

Pathway: 2-Oxo-glutaric acid + L-Cysteine = L-Glutamic acid + 3-Mercapto-pyruvic acid ( Glycine and Serine metabolism )